Subunit: POLE3
Organism: Homo sapiens

Complexes listed under this subunit:
RECQL4, POLE2, POLE, TICRR, TOPBP1, MTBP, POLE4, POLE3 [KEGG-MEDICUS]
DNA polymerase epsilon: POLE2, POLE, POLE4, POLE3 [ComplexPortal, KEGG-MEDICUS, SIGNOR, SPIKE, hu.MAP, hu.MAP2; PMID 12806123, 14755292, 33051204; PDB:5VBN]